Protein complexes predicted from mass spectrometry experiments, hu.MAP 3.0, confidence level 6 of 6 (1 is the highest)
Organism: Homo sapiens

Complex 11959.1: GPR183, DOLPP1, FAM193B
Complex 11960.1: CTNNA2, NINJ2
Complex 11961.1: AKR7A2, AKR7A3, ACAT1, HABP4, AKR7L, UPF2
Complex 11962.1: BCAM, ROR1, ZSWIM2
Complex 11963.1: SERINC3, CMIP, GPR119
Complex 11964.1: CIDEA, KRT6A, KRT6B, HRNR
Complex 11965.1: ZBTB25, CTNNB1, MTERF2, ZFP82, ZNF639
Complex 11967.1: CYP2J2, MOGAT2, MINDY2, RNF5
Complex 11968.1: IFT74, SIGLEC7
Complex 11969.1: SAG, ARRB2, ARRB1, BRPF1
Complex 11970.1: EIF1AY, EIF2S1, EIF1AX
Complex 11971.1: AFP, HIBADH, DCUN1D4, ADCY10
Complex 11972.1: CACNG1, ZC2HC1B, MFSD1
Complex 11973.1: MYCBP2, PLA1A, CDH19
Complex 11974.1: CLPSL1, ASIC2, SLC30A5, SEC62, WDR13, RELCH, MGAT4B
Complex 11975.1: TLR2, FMOD, LRRC32, CCDC181, STK11IP, RTN4R, TNFRSF10D
Complex 11976.1: CPED1, TXNDC12, TAS2R41, TM2D3, TM2D2, TM2D1
Complex 11977.1: CCDC154, EIF2B5, KCNN2
Complex 11978.1: NRIP1, SNAP25, CTF1, TRIM46, ZC3H12C, MALT1, GNE
Complex 11979.1: POSTN, PPRC1, PREX2
Complex 11980.1: PRDX4, DEFB127
Complex 11981.1: C1orf115, BEX1, SMYD2
Complex 11982.1: SLC15A4, SLC30A2, TASL
Complex 11983.1: NEURL1B, SEMA3A, EMID1, TBC1D2
Complex 11984.1: BMP5, HBB
Complex 11985.1: TRIP10, ARHGAP44, FNBP1L, ANP32B
Complex 11986.1: PDE6D, ARL3, RAB28, TBC1D10A, INPP5E
Complex 11987.1: FIBP, CDK5, CCNI, CCNI2, C2CD5, CABLES1, CABLES2, CNPPD1
Complex 11988.1: CIBAR1, CCN1, PTPN13, DZIP1, ZCCHC10, DOT1L, SETDB2, SENP7
Complex 11989.1: TBX1, TLE1, HES1, FBXL14, HES4
Complex 11990.1: REN, TMEM184B
Complex 11991.1: PLCG2, SLC35A2, NETO2, TMED6
Complex 11992.1: FABP7, ENGASE, SLC40A1
Complex 11993.1: GYG2, PRKAB2, GABARAP, STBD1, EPM2A, PPP1R3D, PYGL, PYGB, PYGM, GYS1, AGL, GYG1, GYS2, GBE1, PPP1R3F, PPP1R3B, NANOS1, GABARAPL1, PPP1R3C, ATG4B
Complex 11994.1: TGFBI, TSR2
Complex 11995.1: CHP2, ASAH1
Complex 11996.1: MON1B, CDC42EP3
Complex 11997.1: NPPB, CX3CL1, SGMS2, C1GALT1
Complex 11998.1: TMEM213, LAD1, METAP2, FCRL2
Complex 11999.1: CCDC184, HEATR5A, C21orf91, FEZ2, SCOC, TBC1D30, WNT6
